Cyproheptadine
Rattus norvegicus, Comparative Toxicogenomics Database, MeSH D003533

Cyproheptadine results in increased expression of protein:
- Casp3, Sirt1 (PMID 33675893)

Cyproheptadine results in decreased expression of protein:
- Il6, Nfkb1 (PMID 33675893)

Cyproheptadine results in decreased activity of protein:
- Kcnn2 (PMID 10915830)

Effects on cell and tissue processes:
- Cyproheptadine results in increased apoptotic process, in Brain, Cell Line, Tumor (PMID 33675893)
- Cyproheptadine results in decreased cellular metabolic process, in Brain, Cell Line, Tumor (PMID 33675893)
